Automatic matches of the figure's words to Homo sapiens gene names (unchecked): WNT6, WNT5B, CTNNB1, GSK3B, WNT7A, WNT8B, WNT7B, WNT8A, WNT3A, WNT9B, AKT1, AKT2, WNT5A, WNT10A, WNT1, AKT3, WNT3, WNT2B, WNT9A, WNT16, WNT2, WNT11, WNT4, WNT10B

Caption: Through its receptor Frizzled, Wnt inhibits glycogen synthase kinase-3β (GSK-3β). In the absence of Wnt, GSK-3β can degrade β-catenin, promote membrane phosphatidylserine (PS) exposure, and lead to microglial activation and the phagocytosis of neurons.
Paper: Vital Elements of the Wnt-Frizzled Signaling Pathway in the Nervous System. Faqi Li, et al. Curr Neurovasc Res. 2005 Oct;2(4):331-340. PMC2254178, Fig. (2)
Pathway figure: Vital Elements of the Wnt-Frizzled Signaling Pathway in the Nervous System
